BUD31: pathway-derived functional interactions
Reactome functional interaction network. Organism: Homo sapiens.

- BUD31 acts on [catalysis, same complex, shared input] C9ORF78, CACTIN, CASC3, CWC25, CWF19L2, DDX41, DHX35, DHX38, DHX8, FAM32A, FAM50A, GCFC2, GPATCH1, LENG1, MAGOH, MAGOHB, NKAP, NSRP1, PPIG, PPIL4, PPWD1, PRKRIP1, PRPF18, RBM8A, SDE2, SLU7, STEEP1, SYF2, TFIP11, UPF3B, WDR70, YJU2.
- BUD31 acts on and is acted on by [catalysis, same complex, shared input] DHX15.
- BUD31 is acted on by [catalysis, same complex, shared input] ACIN1, ALYREF, BUD13, CDC40, CHERP, DDX23, DDX39B, DDX42, DDX46, DDX5, DHX9, EFTUD2, FUS, GTF2F1, GTF2F2, HNRNPA1, HNRNPA2B1, HNRNPA3, HNRNPC, HNRNPD, HNRNPF, HNRNPH1, HNRNPH2, HNRNPK, HNRNPL, HNRNPM, HNRNPR, HNRNPU, MFAP1, MTREX, NCBP1, NCBP2, PCBP1, PCBP2, PHF5A, PNN, POLR2A, POLR2B, POLR2C, POLR2D, POLR2E, POLR2F, POLR2G, POLR2H, POLR2I, POLR2J, POLR2K, POLR2L, PQBP1, PRPF6, PRPF8, PTBP1, PUF60, RBM10, RBM17, RBMX, RBMX2, RNPS1, SAP18, SF3A1, SF3A2, SF3A3, SF3B1, SF3B2, SF3B3, SF3B4, SF3B5, SF3B6, SMNDC1, SNIP1, SNRNP200, SNRNP40, SNRPA1, SNRPB, SNRPB2, SNRPD1, SNRPD2, SNRPD3, SNRPE, SNRPF, SNRPG, SNRPN, SRRM1, SRRM2, SRRT, SRSF1, SRSF10, SRSF11, SRSF12, SRSF2, SRSF3, SRSF4, SRSF5, SRSF6, SRSF7, SRSF8, SRSF9, TRA2B, TXNL4A, U2AF1, U2AF1L4, U2AF2, U2SURP, WBP11, YBX1.
- BUD31 is acted on by [catalysis, shared input] IK, PRPF38A, SMU1, TCERG1, UBL5, WBP4, ZMAT2.
- BUD31 is acted on by [expression control] CEBPB, JUN.
- BUD31 is functionally linked, without direction, to [same complex, shared input] BCAS2, CCDC12, CDC5L, CTNNBL1, CWC15, CWC22, CWC27, DHX16, EIF4A3, GPKOW, HSPA8, PLRG1, PPIL1, PPIL2, PPIL3, PRPF19, RNF113A.
- BUD31 is functionally linked, without direction, to [same complex] AQR, CCAR1, CD2BP2, CLP1, CPSF1, CPSF2, CPSF3, CPSF4, CPSF6, CPSF7, CRNKL1, CSTF1, CSTF2, CSTF2T, CSTF3, DNAJC8, ELAVL1, ELAVL2, FIP1L1, HNRNPA0, HNRNPUL1, ISY1, NUDT21, PABPN1, PAPOLA, PCF11, PPIE, PRCC, RBM22, RBM5, SNW1, SUGP1, SYMPK, WDR33, XAB2, ZNF830.